RHEA:43804: 1'-[1-(9Z,12Z-octadecadienoyl)-2-(9Z-octadecenoyl)-sn-glycero-3-phospho]-3'-[1-(9Z,12Z-octadecadienoyl)-sn-glycero-3-phospho]-glycerol + 1',3'-bis-[1,2-di-(9Z,12Z-octadecadienoyl)-sn-glycero-3-phospho]-glycerol = 1'-[1,2-di-(9Z,12Z-octadecadienoyl)-sn-glycero-3-phospho]-3'-[1-(9Z,12Z-octadecadienoyl)-2-(9Z-octadecenoyl)-sn-glycero-3-phospho]-glycerol + 1'-[1,2-di-(9Z,12Z-octadecadienoyl)-sn-glycero-3-phospho]-3'-[1-(9Z,12Z-octadecadienoyl)-sn-glycero-3-phospho]-glycerol

Left side:
- 1'-[1-(9Z,12Z-octadecadienoyl)-2-(9Z-octadecenoyl)-sn-glycero-3-phospho]-3'-[1-(9Z,12Z-octadecadienoyl)-sn-glycero-3-phospho]-glycerol [1,1'-dilinoleoyl-2-oleoyl monolysocardiolipin(2−)]: CHEBI:83715; formula C63H112O16P2, charge -2; SMILES CCCCC/C=C\C/C=C\CCCCCCCC(=O)OC[C@@H](O)COP(=O)([O-])OCC(O)COP(=O)([O-])OC[C@@H](COC(=O)CCCCCCC/C=C\C/C=C\CCCCC)OC(=O)CCCCCCC/C=C\CCCCCCCC
- 1',3'-bis-[1,2-di-(9Z,12Z-octadecadienoyl)-sn-glycero-3-phospho]-glycerol [tetralinoleoyl cardiolipin(2−)]: CHEBI:83581; formula C81H140O17P2, charge -2; SMILES CCCCC/C=C\C/C=C\CCCCCCCC(=O)OC[C@H](COP(=O)([O-])OCC(O)COP(=O)([O-])OC[C@@H](COC(=O)CCCCCCC/C=C\C/C=C\CCCCC)OC(=O)CCCCCCC/C=C\C/C=C\CCCCC)OC(=O)CCCCCCC/C=C\C/C=C\CCCCC
Right side:
- 1'-[1,2-di-(9Z,12Z-octadecadienoyl)-sn-glycero-3-phospho]-3'-[1-(9Z,12Z-octadecadienoyl)-2-(9Z-octadecenoyl)-sn-glycero-3-phospho]-glycerol [1,1',2-trilinoleoyl-2'-oleoyl cardiolipin(2−)]: CHEBI:83582; formula C81H142O17P2, charge -2; SMILES CCCCC/C=C\C/C=C\CCCCCCCC(=O)OC[C@H](COP(=O)([O-])OCC(O)COP(=O)([O-])OC[C@@H](COC(=O)CCCCCCC/C=C\C/C=C\CCCCC)OC(=O)CCCCCCC/C=C\CCCCCCCC)OC(=O)CCCCCCC/C=C\C/C=C\CCCCC
- 1'-[1,2-di-(9Z,12Z-octadecadienoyl)-sn-glycero-3-phospho]-3'-[1-(9Z,12Z-octadecadienoyl)-sn-glycero-3-phospho]-glycerol [trilinoleoyl 2-monolysocardiolipin(2−)]: CHEBI:83580; formula C63H110O16P2, charge -2; SMILES CCCCC/C=C\C/C=C\CCCCCCCC(=O)OC[C@@H](O)COP(=O)([O-])OCC(O)COP(=O)([O-])OC[C@@H](COC(=O)CCCCCCC/C=C\C/C=C\CCCCC)OC(=O)CCCCCCC/C=C\C/C=C\CCCCC
Reaction SMILES (left to right): CCCCC/C=C\C/C=C\CCCCCCCC(=O)OC[C@@H](O)COP(=O)([O-])OCC(O)COP(=O)([O-])OC[C@@H](COC(=O)CCCCCCC/C=C\C/C=C\CCCCC)OC(=O)CCCCCCC/C=C\CCCCCCCC.CCCCC/C=C\C/C=C\CCCCCCCC(=O)OC[C@H](COP(=O)([O-])OCC(O)COP(=O)([O-])OC[C@@H](COC(=O)CCCCCCC/C=C\C/C=C\CCCCC)OC(=O)CCCCCCC/C=C\C/C=C\CCCCC)OC(=O)CCCCCCC/C=C\C/C=C\CCCCC>>CCCCC/C=C\C/C=C\CCCCCCCC(=O)OC[C@H](COP(=O)([O-])OCC(O)COP(=O)([O-])OC[C@@H](COC(=O)CCCCCCC/C=C\C/C=C\CCCCC)OC(=O)CCCCCCC/C=C\CCCCCCCC)OC(=O)CCCCCCC/C=C\C/C=C\CCCCC.CCCCC/C=C\C/C=C\CCCCCCCC(=O)OC[C@@H](O)COP(=O)([O-])OCC(O)COP(=O)([O-])OC[C@@H](COC(=O)CCCCCCC/C=C\C/C=C\CCCCC)OC(=O)CCCCCCC/C=C\C/C=C\CCCCC
Status: approved, chemically balanced.

Enzymes curated in Swiss-Prot (1 proteins, 1 organisms):
- Drosophila melanogaster (Fruit fly): Taz, Tafazzin (Q9V6G5; physiological direction left-to-right and right-to-left; experimental; PMID:19416660)

Literature: PMID:19416660
